Figure depicts pathways that cross-talk with Hh pathway leading to its non-canonical activation
The Hedgehog Signaling Pathway: A Viable Target in Breast Cancer?. Priyanka Bhateja, et al. Cancers (Basel). 2019 Aug;11(8):1126. PMC6721501, Figure 2

Figure depicts pathways that cross-talk with Hh pathway leading to its non-canonical activation. EGF(Epidermal growth factor) signaling pathway activates GLI mediated transcription through pAKT, as well as MAPK activation (shown in brown/red). TGFβ activation is mediated through SMAD2/3/4 complex (shown in blue) and Wnt signaling pathway activation is through b-catenin/TCF-LEF (shown in green).

Possible Homo sapiens genes, matched automatically to the figure's text: EGF, SMAD4, MTOR, GSK3B, SMO, CTNNB1, GLI1, EGFR
